Relations of Homo sapiens HMGN2P35 in Comparative Toxicogenomics Database, through Pathway Commons

HMGN2P35 is affected by cadmium dichloride [PMID 26472689].